JJJ2 (SGD:S000003698)
Organism: Saccharomyces cerevisiae S288C
Type: Gene Ontology causal activity model

Annotated activities:
- JJJ2 has no recorded biological process [GO_REF:0000015]
- JJJ2 has no recorded molecular function [GO_REF:0000015]
Other statements:
- JJJ2 (located in cytoplasm) [PMID 14562095]
- JJJ2 (located in nucleus) [PMID 14562095]